hsa-miR-6801-5p
Mus musculus, miRTarBase

Content: experimentally tested microRNA to target interactions; genes are those of the organism named

Weak evidence from HITS-CLIP聽, PMID 24038734 (1):
- Igfbp4 (insulin-like growth factor binding protein 4)
